Ubr4: innate immunity interactions
Curated in InnateDB. Organism: Mus musculus.

- Eed physically associates with Ubr4 (physical association). coimmunoprecipitation, stem cell, embryo, PMID 24457600